xylan degradation locus of Flavimarina sp. Hel_I_48 (PUL0704)

Experimentally studied polysaccharide utilization locus (dbCAN-PUL).
Substrate: xylan
Direction: degradation
Organism: Flavimarina sp. Hel_I_48
Genome: NZ_JPOL01000002.1, 485437-525817
Loci: P162_RS02310-P162_RS02395
Evidence: fluorophore-assisted carbohydrate electrophoresis (FACE), dinitrosalicylic acid-assay (DNS-assay), HPLC, clone and expression
PMID: 37121608
CAZyme families: CE15|CBM9,CE20|CE20,GH10,GH115|GH115,GH43_1,GH67

Genes in order:

P162_RS02310, 1-1467 (-): transporter, TC 8.A.46.1.3
P162_RS02315, 1480-4503 (-): transporter, TC 1.B.14.6.1
P162_RS02320, 4819-6312 (-): xylulokinase
P162_RS02325, 6524-7585 (+): transcription factor, LacI,DBD-SUPERFAMILY + 0036955
P162_RS02330, 7810-9984 (+): CAZyme, GH67
P162_RS02335, 10063-11187 (+): CAZyme, GH10
P162_RS02340, 11192-14038 (+): CAZyme, GH115 + GH115
P162_RS02345, 14404-16599 (-): CAZyme, GH10
P162_RS02350, 16664-18025 (-): glycan-binding surface protein
P162_RS02355, 18067-19698 (-): RagB/SusD family nutrient uptake outer membrane protein
P162_RS02360, 19709-22870 (-): transporter, TC 1.B.14.6.1
P162_RS02365, 23487-25862 (-): CAZyme, CE15 + CBM9
P162_RS02370, 26128-28080 (-): RagB/SusD family nutrient uptake outer membrane protein
P162_RS02375, 28091-31162 (-): transporter, TC 1.B.14.6.1
P162_RS02380, 31840-32955 (+): CAZyme, GH43_1
P162_RS02385, 32966-34888 (+): CAZyme, CE20 + CE20
P162_RS02390, 34988-36703 (-): transporter, TC 8.A.46.1.3
P162_RS02395, 37061-40381 (-): choice-of-anchor Q domain-containing protein